Relations of Homo sapiens CTAG1B in Comparative Toxicogenomics Database, through Pathway Commons
Pathway Commons computed the links between genes from records about chemicals. Many just mean that two genes share a chemical or a treatment in the cited papers.

CTAG1B is affected by 5-aza-2'-deoxycytidine [PMID 18791715, 19030781, 19401350]; CGP 52608 [PMID 28238834]; aripiprazole [PMID 31476115]; ozone [PMID 31476115]; valproic acid [PMID 19030781, 29154799].
CTAG1B is in a complex with RORA.